MNXR186027: L-rhamnonate dehydratase

Reaction: L-rhamnonate = H2O
Not balanced or not checked.
EC numbers: 4.2.1.90 (L-rhamnonate dehydratase)

The same reaction in each source database:
- ModelSEED rxn44967: L-Rhamnonate = H2O
